YAP6 (SGD:S000002667)
Organism: Saccharomyces cerevisiae S288C
Type: Gene Ontology causal activity model

Annotated activities:
- YAP6 has DNA-binding transcription factor activity, RNA polymerase II-specific [direct assay: PMID 18287073]
- YAP6 acts in negative regulation of transcription by RNA polymerase II [physical interaction: PMID 21552514]
- YAP6 acts in positive regulation of transcription by RNA polymerase II [mutant phenotype: PMID 18287073]
- YAP6 has obsolete RNA polymerase II sequence-specific DNA-binding transcription factor recruiting activity; input TUP1 [physical interaction: PMID 21552514]
- YAP6 has obsolete RNA polymerase II sequence-specific DNA-binding transcription factor recruiting activity; input CYC8 [physical interaction: PMID 21552514]
- YAP6 has sequence-specific DNA binding [high throughput direct assay: PMID 19158363]
Other statements:
- YAP6 (located in nucleus) [direct assay: PMID 11179441]